Candidate Homo sapiens genes, from OCR of the figure and alias matching: DLL1, DLL4, DLL3, JAG1, RBPJ, EFNB2, HEY, CDKN1A

Caption: Schematic of NOTCH signaling pathway. NOTCH signaling pathway consists of ligands (DLL1, DLL3, DLL4, and JAG1, JAG2), receptor (NOTCH1-4), nuclear effector RBPJ, and cofactors. Both NOTCH ligands and receptors are type I transmembrane proteins with an extracellular domain consisting of a number of EGF-like repeats modified by sugars essential for the ligand-binding specificity. The NOTCH signal is initiated when the ligand on the surface of the signaling-sending cell binds the NOTCH receptor on the signaling-receiving cell. This ligand–receptor interaction generates a mechanical force that causes the conformational change of the NOTCH receptor, leading to subsequently proteolytic cleavages mediated by disintegrin and metalloproteinase domain-containing protein (ADAM) metalloproteinases and the γ-secretase–presenilin complex. These cleavages on the NOTCH receptor release the NOTCH intracellular domain (NICD), which then translocate into the nucleus and form a transcriptional complex with the DNA-binding protein RBPJ. RBPJ forms a complex with corepressors (CoR) and suppresses the transcription of target genes when NICD is not in the nucleus. The binding of NICD with RBPJ results in the release of CoR, while recruiting the coactivator Mastermind-like protein (MAML), leading to the transcription activation of the target genes such as the HES and HEY families of basic helix–loop–helix transcriptional repressors.
Paper: NOTCH Signaling in Aortic Valve Development and Calcific Aortic Valve Disease. Yidong Wang, et al. Front Cardiovasc Med. 2021;8:682298. PMC8259786, F2
Pathway figure: NOTCH Signaling in Aortic Valve Development and Calcific Aortic Valve Disease
